CAMK2D (calcium/calmodulin-dependent protein kinase II delta)
Signalling relations curated in SPIKE. Organism: Homo sapiens.

Member of: CAMK2 (complex); CAMK2s (family)
Interacts with: STIP1 [PMID 18486612]; IKBKG [PMID 14743216]; EIF4B [PMID 18486612]; CAMK2A (IP) [PMID 17353931]; GRB2 (Y2H) [PMID 17145710]